O1c-O2b:*-C1y:P1b-P1b (part 2 of 2)
KEGG reaction class RC00005 (atom-type changes at the reaction centre, the different atoms and the matched atoms)

[Reactions]
Zeaxanthin + 2 UDP-glucose <=> Zeaxanthin diglucoside + 2 UDP (R07574)
Abscisate + UDP-glucose <=> Abscisic acid glucose ester + UDP (R07575)
UDP-L-Ara4FN + di-trans,poly-cis-Undecaprenyl phosphate <=> Undecaprenyl phosphate alpha-L-Ara4FN + UDP (R07661)
Glycitein + UDP-glucose <=> Glycitin + UDP (R07718)
Daidzein + UDP-glucose <=> Daidzin + UDP (R07720)
Formononetin + UDP-glucose <=> Ononin + UDP (R07729)
Medicarpin + UDP-glucose <=> (-)-Medicocarpin + UDP (R07740)
(-)-Maackiain + UDP-glucose <=> Trifolirhizin + UDP (R07753)
Pelargonidin 3-O-glucoside + UDP-glucose <=> Pelargonin + UDP (R07874)
Pelargonidin 3-O-(6-caffeoyl-beta-D-glucoside) + UDP-glucose <=> Pelargonidin 3-O-(6-caffeoyl-beta-D-glucoside) 5-O-beta-D-glucoside + UDP (R07875)
Pelargonidin 3-O-glucoside + UDP-glucose <=> Pelargonidin 3-O-sophoroside + UDP (R07877)
Cyanidin 3-O-glucoside + UDP-glucose <=> Cyanidin 3-O-sophoroside + UDP (R07878)
Delphinidin 3-O-glucoside + UDP-glucose <=> Delphinidin 3-O-sophoroside + UDP (R07879)
Delphinidin 3-O-glucoside + UDP-L-rhamnose <=> Delphinidin 3-O-rutinoside + UDP (R07903)
Delphinidin 3-O-glucoside + UDP-glucose <=> Delphinidin 3,5-diglucoside + UDP (R07911)
Delphinidin 3,5-diglucoside + UDP-glucose <=> Delphinidin 3,5,3'-triglucoside + UDP (R07912)
Delphinidin 3-O-(6''-O-malonyl)-beta-D-glucoside + UDP-glucose <=> Delphinidin 3-O-(6''-O-malonyl)-beta-glucoside-3'-O-beta-glucoside + UDP (R07913)
Delphinidin 3-O-(6''-O-malonyl)-beta-glucoside-3'-O-beta-glucoside + UDP-glucose <=> Ternatin C5 + UDP (R07914)
Delphinidin 3-glucoside 5-caffoyl-glucoside + UDP-glucose <=> Albireodelphin + UDP (R07923)
Cyanidin 3-O-(6-O-malonyl-beta-D-glucoside) + UDP-glucuronate <=> Cyanidin-3-O-(6''-O-malonyl-2''-O-glucuronyl)glucoside + UDP (R07932)
Naringenin chalcone + UDP-glucose <=> 2',4,4',6'-Tetrahydroxychalcone 4'-O-glucoside + UDP (R08006)
Eriodictyol chalcone + UDP-glucose <=> 2',3,4,4',6'-Peptahydroxychalcone 4'-O-glucoside + UDP (R08007)
Naringenin chalcone + UDP-glucose <=> Phlorizin chalcone + UDP (R08013)
UDP-glucose + Hesperetin <=> UDP + Hesperetin 7-O-glucoside (R08021)
Hesperetin 7-O-glucoside + UDP-L-rhamnose <=> Neohesperidin + UDP (R08022)
Zeatin + UDP-glucose <=> trans-Zeatin-7-beta-D-glucoside + UDP (R08075)
Dihydrozeatin + UDP-glucose <=> Dihydrozeatin-O-glucoside + UDP (R08076)
Kaempferol-3-O-galactoside + UDP-glucose <=> Kaempferol 3-O-beta-D-glucosylgalactoside + UDP (R08128)
Indolylmethylthiohydroximate + UDP-glucose <=> Indolylmethyl-desulfoglucosinolate + UDP (R08164)
SN-38 + UDP-glucuronate <=> SN38 glucuronide + UDP (R08259)
UDP-glucuronate + Codeine <=> UDP + Codeine-6-glucuronide (R08261)
Morphine + UDP-glucuronate <=> Morphine-3-glucuronide + UDP (R08262)
Morphine + UDP-glucuronate <=> Morphine-6-glucuronide + UDP (R08263)
UDP-glucose + N6-Alkylaminopurine <=> UDP + N6-Alkylaminopurine-9-beta-D-glucoside (R08369)
UDP-glucose + Sinapate <=> UDP + 4-O-beta-D-Glucosyl-sinapate (R08533)
UDP-glucose + 4-Coumarate <=> UDP + p-Coumaroyl-D-glucose (R08534)
UDP-glucuronate + H2O <=> UDP + D-Glucuronate (R08615)
p-Hydroxyphenylacetothiohydroximate + UDP-glucose <=> p-Hydroxybenzyldesulphoglucosinolate + UDP (R08661)
4-Methylthiobutylthiohydroximate + UDP-glucose <=> 3-Methylthiopropyl-desulfoglucosinolate + UDP (R08668)
ADP + Sucrose <=> ADP-glucose + D-Fructose (R08676)
Thiohydroximic acid + UDP-glucose <=> desulfo-Glucosinolate + UDP (R08687)
GDP-D-mannuronate + (beta-D-Mannuronate)n <=> (beta-D-Mannuronate)n + GDP (R08692)
Curcumin + UDP-glucose <=> Curcumin monoglucoside + UDP (R08813)
Curcumin monoglucoside + UDP-glucose <=> Curcumin diglucoside + UDP (R08814)
2-Carboxy-2,3-dihydro-5,6-dihydroxyindole + UDP-glucose <=> cyclo-Dopa 5-O-glucoside + UDP (R08816)
cyclo-Dopa 5-O-glucoside + UDP-glucuronate <=> cyclo-Dopa-glucuronylglucoside + UDP (R08817)
Betanidin + UDP-glucose <=> Betanin + UDP (R08822)
Betanin + UDP-glucuronate <=> Amaranthin + UDP (R08824)
Betanidin + UDP-glucose <=> Gomphrenin-I + UDP (R08830)
UDP-glucose + Ferulate <=> 1-O-Feruloyl-beta-D-glucose + UDP (R08839)
alpha-D-Galactosyl-diphosphoundecaprenol + dTDP-L-rhamnose <=> alpha-L-Rhamnosyl-(1->3)-alpha-D-galactosyl-diphosphoundecaprenol + dTDP (R08857)
alpha-L-Rhamnosyl-(1->3)-alpha-D-galactosyl-diphosphoundecaprenol + GDP-mannose <=> alpha-D-Mannosyl-(1->4)-alpha-L-rhamnosyl-(1->3)-alpha-D-galactosyl-diphosphoundecaprenol + GDP (R08858)
Limonoate A-ring-lactone + UDP-glucose <=> Glucosyl-limonin + UDP (R08859)
UDP-N-acetyl-alpha-D-glucosamine + 2-Deoxystreptamine <=> UDP + 2'-N-Acetylparomamine (R08894)
UDP-N-acetyl-alpha-D-glucosamine + Ribostamycin <=> UDP + 2'''-N-Acetyl-6'''-deamino-6'''-hydroxyneomycin C (R08900)
ADP-glucose + D-Glucose <=> alpha,alpha-Trehalose + ADP (R08946)
GDP-mannose + D-Fructose 6-phosphate <=> GDP + beta-D-Fructofuranosyl-alpha-D-mannopyranoside 6F-phosphate (R08947)
Aklavinone + dTDP-beta-L-rhodosamine <=> Aclacinomycin T + dTDP (R09331)
Aclacinomycin T + dTDP-2-deoxy-beta-L-fucose <=> Aclacinomycin S + dTDP (R09332)
UWM6 + dTDP-D-olivose <=> C1'-C9-Glycosylated UWM6 + dTDP (R09345)
Premithramycin A3 + dTDP-D-olivose <=> 3A-Deolivosylpremithramycin B + dTDP (R09351)
3A-Deolivosylpremithramycin B + dTDP-D-olivose <=> Premithramycin B + dTDP (R09352)
4-(Methylnitrosamino)-1-(3-pyridyl)-1-butanol + UDP-glucuronate <=> 4-(Methylnitrosamino)-1-(3-pyridyl)-1-butanol glucuronide + UDP (R09426)
4-(Methylnitrosamino)-1-(3-pyridyl)-1-butanol + UDP-glucuronate <=> NNAL-N-glucuronide + UDP (R09427)
UDP-glucuronate + Acceptor <=> UDP + Acceptor beta-D-glucuronoside (R09428)
UDP-glucuronate + Baicalein <=> UDP + Baicalin (R09529)
UDP-N-acetyl-alpha-D-glucosamine + 1D-myo-Inositol 3-phosphate <=> 1-O-(2-Acetamido-2-deoxy-alpha-D-glucopyranosyl)-1D-myo-inositol 3-phosphate + UDP (R09634)
UDP-glucuronate + Cyanidin 3-O-glucoside <=> UDP + Cyanidin 3-O-(2-O-beta-D-glucuronosyl)-beta-D-glucoside (R09635)
UDP-glucuronate + Soyasapogenol B <=> UDP + Soyasapogenol B 3-O-D-glucuronide (R09636)
NDP-glucose + 3-Phospho-D-glycerate <=> NDP + 2-O-(alpha-D-Glucopyranosyl)-3-phospho-D-glycerate (R09663)
ADP-glucose + D-Glycerate <=> 2-O-(alpha-D-Glucopyranosyl)-D-glycerate + ADP (R09665)
GDP-mannose + D-Glycerate <=> GDP + 2-O-(alpha-D-Mannosyl)-D-glycerate (R09666)
GDP-mannose + 2-O-(alpha-D-Glucopyranosyl)-3-phospho-D-glycerate <=> GDP + 2-O-[2-O-(alpha-D-Mannopyranosyl)-alpha-D-glucopyranosyl]-3-phospho-D-glycerate (R09667)
UDP-N-acetyl-alpha-D-glucosamine + [Protein]-L-serine <=> UDP + [Protein]-3-O-(N-acetyl-D-glucosaminyl)-L-serine (R09676)
UDP-N-acetyl-alpha-D-glucosamine + [Protein]-L-threonine <=> UDP + [Protein]-3-O-(N-acetyl-D-glucosaminyl)-L-threonine (R09677)
UDP-glucuronate + D-Man-alpha-(1->3)-D-Glc-beta-(1->4)-D-Glc-alpha-1-diphospho-ditrans,octacis-undecaprenol <=> UDP + D-GlcA-beta-(1->2)-D-Man-alpha-(1->3)-D-Glc-beta-(1->4)-D-Glc-alpha-1-diphospho-ditrans,octacis-undecaprenol (R09732)
GDP-mannose + D-Glc-beta-(1->4)-Glc-alpha-1-diphospho-ditrans,octacis-undecaprenol <=> GDP + D-Man-alpha-(1->3)-D-Glc-beta-(1->4)-D-Glc-alpha-1-diphospho-ditrans,octacis-undecaprenol (R09733)
GDP-mannose + D-GlcA-beta-(1->2)-D-Man-alpha-(1->3)-D-Glc-beta-(1->4)-D-Glc-alpha-1-diphospho-ditrans,octacis-undecaprenol <=> GDP + D-Man-beta-(1->4)-GlcA-beta-(1->2)-D-Man-alpha-(1->3)-D-Glc-beta-(1->4)-D-Glc-alpha-1-diphospho-ditrans,octacis-undecaprenol (R09734)
UDP-alpha-D-galactose + Soyasapogenol B 3-O-D-glucuronide <=> UDP + Soyasaponin III (R09753)
UDP-L-rhamnose + Soyasaponin III <=> UDP + Soyasaponin I (R09754)
UDP-glucose + Crocetin <=> UDP + beta-D-Glucosyl crocetin (R09757)
UDP-glucose + beta-D-Glucosyl crocetin <=> UDP + Bis(beta-D-glucosyl) crocetin (R09758)
UDP-glucose + beta-D-Gentiobiosyl crocetin <=> UDP + trans-Crocetin (beta-D-glucosyl) (beta-D-gentibiosyl) ester (R09759)
Undecaprenyl phosphate alpha-L-Ara4N + 2,3,2'3'-Tetrakis(3-hydroxytetradecanoyl)-D-glucosaminyl-1,6-beta-D-glucosamine 1,4'-bisphosphate <=> Lipid IIA + di-trans,poly-cis-Undecaprenyl phosphate (R09773)
Undecaprenyl phosphate alpha-L-Ara4N + KDO2-lipid IVA <=> alpha-Kdo-(2->4)-alpha-Kdo-(2->6)-[4-P-L-Ara4N]-lipid IVA + di-trans,poly-cis-Undecaprenyl phosphate (R09774)
KDO2-lipid A + Undecaprenyl phosphate alpha-L-Ara4N <=> alpha-Kdo-(2->4)-alpha-Kdo-(2->6)-[4-P-L-Ara4N]-lipid A + di-trans,poly-cis-Undecaprenyl phosphate (R09781)
Kaempferol + UDP-L-rhamnose <=> Afzelin + UDP (R09802)
Quercetin + UDP-L-rhamnose <=> Quercitrin + UDP (R09803)
Quercitrin + UDP-glucose <=> Quercetin 3-O-rhamnoside 7-O-glucoside + UDP (R09804)
UDP-2,4-bis(acetamido)-2,4,6-trideoxy-beta-L-altropyranose + H2O <=> 2,4-Bis(acetamido)-2,4,6-trideoxy-beta-L-altropyranose + UDP (R09834)
UDP-glucose + N-Demethylansamitocin P-3 <=> UDP + Ansamitocinoside P-3 (R09857)
(2R)-2-Hydroxy-2-methylbutanenitrile + UDP-glucose <=> UDP + Lotaustralin (R10037)
2 UDP-glucose + Delphinidin 3-O-(6''-O-malonyl)-beta-D-glucoside <=> 2 UDP + Ternatin C5 (R10063)
Decaprenol phosphate + 5-Phospho-alpha-D-ribose 1-diphosphate <=> trans,octacis-Decaprenylphospho-beta-D-ribofuranose 5-phosphate + Diphosphate (R10095)
UDP-glucose + 2-Deoxystreptamine <=> UDP + 2'-Deamino-2'-hydroxyparomamine (R10096)
dTDP-L-rhamnose + N-Acetyl-alpha-D-glucosaminyl-diphospho-trans,octacis-decaprenol <=> dTDP + alpha-L-Rhamnopyranosyl-(1->3)-N-acetyl-alpha-D-glucosaminyl-diphospho-trans,octacis-decaprenol (R10175)
ATP + Methylphosphonate <=> alpha-D-Ribose 1-methylphosphonate 5-triphosphate + Adenine (R10185)
UDP-N,N'-diacetylbacillosamine + H2O <=> UDP + 2,4-Diacetamido-2,4,6-trideoxy-D-mannopyranose (R10187)
UDP-N-acetyl-D-galactosamine + N,N'-Diacetyl-alpha-D-bacillosaminyldiphospho-tritrans,heptacis-undecaprenol <=> UDP + N-Acetyl-D-galactosaminyl-alpha-(1->3)-N,N'-diacetyl-alpha-D-bacillosaminyldiphospho-tritrans,heptacis-undecaprenol (R10188)
UDP-alpha-D-galactose + Cyanidin <=> UDP + Cyanidin 3-O-galactoside (R10240)
UDP-D-xylose + Anthocyanidin 3-O-beta-D-glucoside <=> UDP + Anthocyanidin 3-O-beta-D-sambubioside (R10256)
UDP-D-xylose + Cyanidin 3-O-galactoside <=> UDP + Cyanidin 3-O-(beta-D-xylosyl-(1->2)-beta-D-galactoside) (R10257)
UDP-glucose + Anthocyanidin 3-O-beta-D-glucoside <=> UDP + Anthocyanidin-3,5-diglucoside (R10262)
UDP-glucose + Anthocyanidin 3-O-beta-D-glucoside <=> UDP + Anthocyanidin 3-O-sophoroside (R10263)
UDP-glucose + Anthocyanidin 3-O-[2-O-(4-coumaroyl)-alpha-L-rhamnosyl-(1->6)-beta-D-glucoside] <=> UDP + Anthocyanidin 3-O-[2-O-(4-coumaroyl)-alpha-L-rhamnosyl-(1->6)-beta-D-glucoside] 5-O-beta-D-glucoside (R10264)
UDP-glucose + Anthocyanidin 3-O-beta-D-sambubioside <=> UDP + Anthocyanidin 5-O-beta-D-glucoside 3-O-beta-D-sambubioside (R10265)
Pelargonidin 3-O-glucoside + UDP-D-xylose <=> Pelargonidin 3-O-beta-D-sambubioside + UDP (R10290)
Cyanidin 3-O-glucoside + UDP-D-xylose <=> Cyanidin 3-O-beta-D-sambubioside + UDP (R10291)
Delphinidin 3-O-glucoside + UDP-D-xylose <=> Delphinidin 3-O-beta-D-sambubioside + UDP (R10292)
Pelargonidin 3-O-beta-D-sambubioside + UDP-glucose <=> Pelargonidin 5-O-beta-D-glucoside 3-O-beta-D-sambubioside + UDP (R10293)
Cyanidin 3-O-beta-D-sambubioside + UDP-glucose <=> Cyanidin 5-O-beta-D-glucoside 3-O-beta-D-sambubioside + UDP (R10294)
Delphinidin 3-O-beta-D-sambubioside + UDP-glucose <=> Delphinidin 5-O-beta-D-glucoside 3-O-beta-D-sambubioside + UDP (R10295)
N-Acetyl-beta-D-mannosaminuronosyl-(1->4)-N-acetyl-alpha-D-glucosaminyl-diphospho-ditrans,octacis-undecaprenol + dTDP-4-acetamido-4,6-dideoxy-alpha-D-galactose <=> 4-Acetamido-4,6-dideoxy-alpha-D-galactosyl-(1->4)-N-acetyl-beta-D-mannosaminuronosyl-(1->4)-N-acetyl-alpha-D-glucosaminyl-diphospho-ditrans,octacis-undecaprenol + dTDP (R10303)
UDP-kanosamine + 2'-Deamino-2'-hydroxyneamine <=> UDP + Kanamycin A (R10424)
UDP-kanosamine + Neamine <=> UDP + Kanamycin B (R10425)
UDP-kanosamine + Paromamine <=> UDP + Kanamycin C (R10426)
UDP-kanosamine + 2'-Deamino-2'-hydroxyparomamine <=> UDP + Kanamycin X (R10427)
UDP-alpha-D-galactose + N-Acetyl-D-glucosaminyldiphosphoundecaprenol <=> UDP + beta-D-Gal-(1->3)-alpha-D-GlcNAc-diphospho-ditrans,octacis-undecaprenol (R10432)
UDP-alpha-D-galactose + N-Acetyl-D-glucosaminyldiphosphoundecaprenol <=> UDP + beta-D-Gal-(1->4)-alpha-D-GlcNAc-diphospho-ditrans,octacis-undecaprenol (R10433)
UDP-glucose + N-Acetyl-D-glucosaminyldiphosphoundecaprenol <=> UDP + beta-D-Glc-(1->3)-alpha-D-GlcNAc-diphospho-ditrans,octacis-undecaprenol (R10434)
UDP-N-acetyl-D-galactosamine + N-Acetyl-alpha-D-galactosaminyl-diphospho-ditrans,octacis-undecaprenol <=> UDP + alpha-D-GalNAc-(1->3)-alpha-D-GalNAc-diphospho-ditrans,octacis-undecaprenol (R10435)
UDP-alpha-D-galactose + alpha-D-GalNAc-(1->3)-alpha-D-GalNAc-diphospho-ditrans,octacis-undecaprenol <=> UDP + beta-D-Gal-(1->3)-alpha-D-GalNAc-(1->3)-alpha-D-GalNAc-diphospho-ditrans,octacis-undecaprenol (R10436)
GDP-L-fucose + beta-D-Gal-(1->3)-alpha-D-GalNAc-(1->3)-alpha-D-GalNAc-diphospho-ditrans,octacis-undecaprenol <=> GDP + alpha-L-Fuc-(1->2)-beta-D-Gal-(1->3)-alpha-D-GalNAc-(1->3)-alpha-D-GalNAc-diphospho-ditrans,octacis-undecaprenol (R10439)
UDP-alpha-D-galactose + alpha-L-Fuc-(1->2)-beta-D-Gal-(1->3)-alpha-D-GalNAc-(1->3)-alpha-D-GalNAc-diphospho-ditrans,octacis-undecaprenol <=> UDP + alpha-D-Gal-(1->3)-(alpha-L-Fuc-(1->2))-beta-D-Gal-(1->3)-alpha-D-GalNAc-(1->3)-alpha-D-GalNAc-diphospho-ditrans,octacis-undecaprenol (R10440)
NDP-glucose + D-Glucose <=> alpha,alpha-Trehalose + NDP (R10525)
UDP-glucose + Vancomycin aglycone <=> UDP + Desvancosaminyl-vancomycin (R10594)
dTDP-L-epivancosamine + Desvancosaminyl-vancomycin <=> dTDP + Chloroorienticin B (R10595)
UDP-N-acetyl-alpha-D-glucosamine + 3-O-(alpha-D-Mannosyl)-L-threonyl-[protein] <=> UDP + 3-O-[N-Acetyl-beta-D-glucosaminyl-(1->4)-alpha-D-mannosyl]-L-threonyl-[protein] (R10596)
UDP-glucose + Ginsenoside Rd <=> UDP + Ginsenoside Rb1 (R10607)
UDP-D-xylose + Kaempferol <=> UDP + Kaempferol 3-O-beta-D-xyloside (R10609)
3-O-[N-Acetyl-beta-D-glucosaminyl-(1->4)-alpha-D-mannosyl]-L-threonyl-[protein] + UDP-N-acetyl-D-galactosamine <=> 3-O-[N-Acetyl-beta-D-galactosaminyl-(1->3)-N-acetyl-beta-D-glucosaminyl-(1->4)-alpha-D-mannosyl]-L-threonyl-[protein] + UDP (R10620)
Mandelonitrile + UDP-glucose <=> Prunasin + UDP (R10638)
Prunasin + UDP-glucose <=> Amygdalin + UDP (R10639)
1-Alkyl-2-acylglycerol + UDP-alpha-D-galactose <=> Galactosyl-1-alkyl-2-acylglycerol + UDP (R10804)
Diglucosyldiacylglycerol + UDP-glucose <=> Triglucosyldiacylglycerol + UDP (R10807)
ADP + DNA(n) + 5'-Phospho-DNA(m) <=> AMP + Orthophosphate + DNA(n+m) (R10822)
GTP + DNA(n) + 5'-Phospho-DNA(m) <=> GMP + Diphosphate + DNA(n+m) (R10823)
dTDP-L-vancosamine + Desvancosaminyl-vancomycin <=> dTDP + Vancomycin (R10833)
UDP-glucose + 7-Deoxyloganetate <=> UDP + 7-Deoxyloganate (R10834)
UDP-glucose + 7-Deoxyloganetin <=> UDP + Deoxyloganin (R10835)
UDP-glucose + 1,2-Diacyl-sn-glycerol <=> UDP + 1,2-Diacyl-3-alpha-D-glucosyl-sn-glycerol (R10850)
UDP-alpha-D-galactose + 1,2-Diacyl-3-alpha-D-glucosyl-sn-glycerol <=> UDP + Galactosylglucosyldiacylglycerol (R10865)
dTDP-6-deoxy-D-allose + Mycinamicin VII <=> Mycinamicin VI + dTDP (R10874)
dTDP-D-desosamine + Protomycinolide IV <=> Mycinamicin VIII + dTDP (R10876)
dTDP-L-rhamnose + 8-Demethyltetracenomycin C <=> dTDP + 8-Demethyl-8-alpha-L-rhamnosyltetracenomycin C (R10955)
UDP-glucose + beta-D-Glucosyl crocetin <=> UDP + beta-D-Gentiobiosyl crocetin (R10988)
UDP-glucose + Bis(beta-D-glucosyl) crocetin <=> UDP + trans-Crocetin (beta-D-glucosyl) (beta-D-gentibiosyl) ester (R10989)
UDP-glucose + trans-Crocetin (beta-D-glucosyl) (beta-D-gentibiosyl) ester <=> UDP + Crocin (R10990)
Bacteriohopanetetrol + UDP-N-acetyl-alpha-D-glucosamine <=> Bacteriohopanetetrol-acetylglucosamine + UDP (R11115)
UDP-2,3-diacetamido-2,3-dideoxy-alpha-D-glucuronate + Archaeal dolichyl N-acetyl-alpha-D-glucosaminyl phosphate <=> UDP + Archaeal dolichyl 3-O-(2,3-diacetamido-2,3-dideoxy-beta-D-glucuronsyl)-N-acetyl-alpha-D-glucosaminyl phosphate (R11224)
UDP-glucose + 2'-Deamino-2'-hydroxyneamine <=> UDP + Kanamycin D (R11271)
UDP-glucose + Neamine <=> UDP + 3''-Deamino-3''-hydroxykanamycin B (R11272)
UDP-kanosamine + Nebramine <=> UDP + Tobramycin (R11278)
UDP-N-acetyl-alpha-D-glucosamine + 5-Ribosylparomamine <=> UDP + 2'''-N-Acetyl-6'''-deamino-6'''-hydroxyparomomycin II (R11282)
UDP-D-xylose + Paromamine <=> UDP + Gentamicin A2 (R11289)
UDP-glucose + D-Glucose <=> alpha,alpha-Trehalose + UDP (R11306)
dTDP-4-hydroxyamino-4,6-dideoxy-alpha-D-glucose + Calicheamicinone <=> dTDP + Calicheamicin T0 (R11417)
dTDP-4-deoxy-4-thio-alpha-D-digitoxose + Calicheamicin T0 <=> dTDP + 4-Deoxy-4-thio-alpha-D-digitoxosyl-calicheamicin T0 (R11418)
dTDP-4-ethylamino-3-O-methyl-2,4-dideoxy-L-threo-pentopyranose + Calicheamicin PsAg <=> dTDP + Calicheamicin alpha1(I) (R11420)
dTDP-4-ethylamino-3-O-methyl-2,4-dideoxy-L-threo-pentopyranose + Calicheamicin alpha3(I) <=> dTDP + Calicheamicin gamma(1)I (R11421)
dTDP-3-O-methyl-beta-L-rhamnose + Calicheamicin alpha1(I) <=> dTDP + Calicheamicin gamma(1)I (R11422)
dTDP-3-O-methyl-beta-L-rhamnose + Calicheamicin PsAg <=> dTDP + Calicheamicin alpha3(I) (R11423)
GDP-L-fucose + beta-D-Galactosyl-(1->4)-N-acetyl-beta-D-glucosaminyl-R <=> GDP + alpha-L-Fucosyl-(1->2)-beta-D-galactosyl-(1->4)-N-acetyl-beta-D-glucosaminyl-R (R11601)
ADP-glucose + D-Glucose 6-phosphate <=> ADP + alpha,alpha'-Trehalose 6-phosphate (R11783)
GDP-mannose + N-Acetyl-D-glucosaminyldiphosphoundecaprenol <=> GDP + alpha-D-Mannosyl-(1->3)-N-acetyl-alpha-D-glucosaminyl-diphospho-ditrans,octacis-undecaprenol (R11937)
2 GDP-mannose + alpha-D-Mannosyl-(1->3)-N-acetyl-alpha-D-glucosaminyl-diphospho-ditrans,octacis-undecaprenol <=> 2 GDP + alpha-D-Mannosyl-(1->3)-alpha-D-mannosyl-(1->3)-alpha-D-mannosyl-(1->3)-N-acetyl-alpha-D-glucosaminyl-diphospho-ditrans,octacis-undecaprenol (R11938)
UDP-glucose + Mogrol <=> Mogroside IE + UDP (R11939)
UDP-L-rhamnose + alpha-D-Galacturonosyl-[(1->2)-alpha-L-rhamnosyl-(1->4)-alpha-D-galacturonosyl]n <=> UDP + [(1->2)-alpha-L-Rhamnosyl-(1->4)-alpha-D-galacturonosyl]n (R11972)
n UDP-N-acetyl-alpha-D-glucosamine + 4-O-(D-Ribitylphospho)n-di[(2R)-1-glycerophospho]-N-acetyl-beta-D-mannosaminyl-(1->4)-N-acetyl-alpha-D-glucosaminyl-diphospho-ditrans,octacis-undecaprenol <=> n UDP + 4-O-(2-N-Acetyl-beta-D-glucosaminyl-D-ribitylphospho)n-di[(2R)-1-glycerophospho]-N-acetyl-beta-D-mannosaminyl-(1->4)-N-acetyl-alpha-D-glucosaminyl-diphospho-ditrans,octacis-undecaprenol (R12014)
UDP-glucose + Phloretin <=> UDP + Phlorizin (R12088)
UDP-glucuronate + Archaeal dolichyl alpha-D-glucosyl phosphate <=> UDP + Archaeal dolichyl beta-D-glucuronosyl-(1->4)-alpha-D-glucosyl phosphate (R12100)
UDP-glucose + 2-Acylphloroglucinol <=> UDP + 2-Acylphloroglucinol 1-O-beta-D-glucoside (R12160)
Undecaprenyl phosphate alpha-L-Ara4N + Lipid IVB <=> Lipid IIB + di-trans,poly-cis-Undecaprenyl phosphate (R12207)
UDP-2-acetamido-4-(D-alanylamino)-2,4,6-trideoxy-alpha-D-mannopyranose + H2O <=> 2-Acetamido-4-(D-alanylamino)-2,4,6-trideoxy-D-mannopyranose + UDP (R12559)
UDP-2,4-diacetamido-2,4,6-trideoxy-beta-L-gulose + H2O <=> 2,4-Diacetamido-2,4,6-trideoxy-beta-L-gulose + UDP (R12564)
UDP-N-acetyl-D-galactosamine + Lactosylceramide sulfate <=> UDP + Gangliotriaosylceramide-II3 sulfate (R12962)

[Pathways]
Phosphonate and phosphinate metabolism (rn00440)
N-Glycan biosynthesis (rn00510)
Lipopolysaccharide biosynthesis (rn00540)
Zeatin biosynthesis (rn00908)
Metabolic pathways (rn01100)

[Orthologs]
glycogen synthase [EC:2.4.1.11] (K00693)
cellulose synthase (UDP-forming) [EC:2.4.1.12] (K00694)
sucrose synthase [EC:2.4.1.13] (K00695)
sucrose-phosphate synthase [EC:2.4.1.14] (K00696)
trehalose 6-phosphate synthase [EC:2.4.1.15 2.4.1.347] (K00697)
chitin synthase [EC:2.4.1.16] (K00698)
glucuronosyltransferase [EC:2.4.1.17] (K00699)
starch synthase [EC:2.4.1.21] (K00703)
alpha-lactalbumin [EC:2.4.1.22] (K00704)
1,3-beta-glucan synthase [EC:2.4.1.34] (K00706)
ceramide glucosyltransferase [EC:2.4.1.80] (K00720)
dolichol-phosphate mannosyltransferase [EC:2.4.1.83] (K00721)
(N-Acetylneuraminyl)-galactosylglucosylceramide N-acetylgalactosaminyltransferase [EC:2.4.1.92] (K00725)
dolichyl-phosphate-mannose-protein mannosyltransferase [EC:2.4.1.109] (K00728)
dolichyl-phosphate beta-glucosyltransferase [EC:2.4.1.117] (K00729)
N-acetyllactosaminide beta-1,3-N-acetylglucosaminyltransferase [EC:2.4.1.149] (K00741)
chondroitin polymerizing factor [EC:2.4.1.175 2.4.1.226] (K00747)
lipid-A-disaccharide synthase [EC:2.4.1.182] (K00748)
glycogenin [EC:2.4.1.186] (K00750)
1,4-beta-D-xylan synthase [EC:2.4.2.24] (K00770)
bifunctional non-homologous end joining protein LigD [EC:6.5.1.1] (K01971)
DNA ligase (NAD+) [EC:6.5.1.2] (K01972)
UDP-N-acetylglucosamine--N-acetylmuramyl-(pentapeptide) pyrophosphoryl-undecaprenol N-acetylglucosamine transferase [EC:2.4.1.227] (K02563)
UDP-glucose/galactose:(glucosyl)LPS alpha-1,2-glucosyl/galactosyltransferase [EC:2.4.1.-] (K03276)
UDP-D-galactose:(glucosyl)LPS alpha-1,3-D-galactosyltransferase [EC:2.4.1.44] (K03278)
UDP-glucose:(galactosyl)LPS alpha-1,2-glucosyltransferase [EC:2.4.1.58] (K03279)
UDP-N-acetylglucosamine:(glucosyl)LPS alpha-1,2-N-acetylglucosaminyltransferase [EC:2.4.1.56] (K03280)
chondroitin polymerizing factor 2 [EC:2.4.1.226] (K03419)
processive 1,2-diacylglycerol beta-glucosyltransferase [EC:2.4.1.315] (K03429)
1,2-diacylglycerol 3-beta-galactosyltransferase [EC:2.4.1.46] (K03715)
dTDP-dihydrostreptose-streptidine-6-phosphate dihydrostreptosyltransferase [EC:2.4.2.27] (K04341)
ceramide galactosyltransferase [EC:2.4.1.47] (K04628)
penicillin-binding protein A (K05364)
penicillin-binding protein 1B [EC:2.4.99.28 3.4.16.4] (K05365)
alpha-D-ribose 1-methylphosphonate 5-triphosphate synthase subunit PhnL [EC:2.7.8.37] (K05780)
N-acetylglucosaminyldiphosphoundecaprenol N-acetyl-beta-D-mannosaminyltransferase [EC:2.4.1.187] (K05946)
mannosyl-3-phosphoglycerate synthase [EC:2.4.1.217] (K05947)
sulfoquinovosyltransferase [EC:2.4.1.-] (K06119)
alpha-D-ribose 1-methylphosphonate 5-triphosphate synthase subunit PhnI [EC:2.7.8.37] (K06164)
alpha-D-ribose 1-methylphosphonate 5-triphosphate synthase subunit PhnH [EC:2.7.8.37] (K06165)
alpha-D-ribose 1-methylphosphonate 5-triphosphate synthase subunit PhnG [EC:2.7.8.37] (K06166)
dolichyl-diphosphooligosaccharide---protein glycosyltransferase [EC:2.4.99.18] (K07151)
4-amino-4-deoxy-L-arabinose transferase [EC:2.4.2.43] (K07264)
DNA/RNA ligase [EC:6.5.1.-] (K07468)
beta-1,4-galactosyltransferase 6 [EC:2.4.1.274] (K07553)
beta-1,4-galactosyltransferase 1 [EC:2.4.1.22 2.4.1.90 2.4.1.38 2.4.1.-] (K07966)
beta-1,4-galactosyltransferase 2 [EC:2.4.1.22 2.4.1.90 2.4.1.38 2.4.1.-] (K07967)
beta-1,3-N-acetylglucosaminyltransferase 3 [EC:2.4.1.146 2.4.1.149] (K07970)
beta-1,3-N-acetylglucosaminyltransferase 4 [EC:2.4.1.149] (K07971)
UDP-N-acetylglucosamine 2-epimerase (hydrolysing) [EC:3.2.1.183] (K08068)
digalactosyldiacylglycerol synthase [EC:2.4.1.241] (K09480)
beta-1,3-N-acetylgalactosaminyltransferase 2 [EC:2.4.1.313] (K09654)
dolichol phosphate-mannose biosynthesis regulatory protein (K09658)
dolichol-phosphate mannosyltransferase subunit 3 (K09659)
protein O-GlcNAc transferase [EC:2.4.1.255] (K09667)
beta-1,4-galactosyltransferase 5 [EC:2.4.1.274 2.4.1.-] (K09905)
undecaprenyl-phosphate 4-deoxy-4-formamido-L-arabinose transferase [EC:2.4.2.53] (K10012)
DNA ligase 1 [EC:6.5.1.1 6.5.1.6 6.5.1.7] (K10747)
flavonol 3-O-glucosyltransferase [EC:2.4.1.91] (K10757)
DNA ligase 3 [EC:6.5.1.1] (K10776)
DNA ligase 4 [EC:6.5.1.1] (K10777)
collagen beta-1,O-galactosyltransferase [EC:2.4.1.50] (K11703)
N-hydroxythioamide S-beta-glucosyltransferase [EC:2.4.1.195] (K11820)
anthocyanidin 3-O-glucoside 5-O-glucosyltransferase [EC:2.4.1.298] (K12338)
coniferyl-alcohol glucosyltransferase [EC:2.4.1.111] (K12356)
bifunctional UDP-N-acetylglucosamine 2-epimerase / N-acetylmannosamine kinase [EC:3.2.1.183 2.7.1.60] (K12409)
dTDP-N-acetylfucosamine:lipid II N-acetylfucosaminyltransferase [EC:2.4.1.325] (K12582)
raucaffricine beta-D-glucosidase / vomilenine glucosyltransferase [EC:3.2.1.125 2.4.1.219] (K12695)
L-demethylnoviosyl transferase [EC:2.4.1.302] (K12711)
demethyldecarbamoylnovobiocin O-methyltransferase [EC:2.1.1.285] (K12712)
anthocyanidin 3-O-glucosyltransferase [EC:2.4.1.115] (K12930)
anthocyanidin 3-O-glucoside 2''-O-glucosyltransferase [EC:2.4.1.297] (K12933)
cyanidin-3-O-glucoside 2''-O-glucuronosyltransferase [EC:2.4.1.254] (K12937)
anthocyanin 3'-O-beta-glucosyltransferase [EC:2.4.1.238] (K12939)
cyanohydrin beta-glucosyltransferase [EC:2.4.1.85] (K13030)
trehalose synthase [EC:2.4.1.245] (K13057)
mannosylfructose-phosphate synthase [EC:2.4.1.246] (K13058)
sinapate 1-glucosyltransferase [EC:2.4.1.120] (K13068)
chalcononaringenin 2'-O-glucosyltransferase [EC:2.4.1.-] (K13078)
flavanone 7-O-glucoside 2''-O-beta-L-rhamnosyltransferase [EC:2.4.1.236] (K13080)
UDP-glucosyltransferase BX8/BX9 [EC:2.4.1.202] (K13227)
UDP-glucose glucosyltransferase [EC:2.4.1.-] (K13235)
isoflavone 7-O-glucosyltransferase [EC:2.4.1.170] (K13263)
kaempferol 3-O-beta-D-galactosyltransferase [EC:2.4.1.234] (K13269)
zeatin O-glucosyltransferase [EC:2.4.1.203] (K13492)
cytokinin-N-glucosyltransferase [EC:2.4.1.-] (K13493)
zeatin O-xylosyltransferase [EC:2.4.2.40] (K13494)
cis-zeatin O-glucosyltransferase [EC:2.4.1.215] (K13495)
UDP-glucosyltransferase 73C [EC:2.4.1.-] (K13496)
chondroitin sulfate synthase [EC:2.4.1.175 2.4.1.226] (K13499)
chondroitin synthase [EC:2.4.1.175 2.4.1.226] (K13500)
2-deoxystreptamine N-acetyl-D-glucosaminyltransferase / 2-deoxystreptamine glucosyltransferase [EC:2.4.1.283 2.4.1.284] (K13550)
UDP-N-acetyl-D-glucosamine:ribostamycin N-acetyl-D-glucosaminyltransferase [EC:2.4.1.285] (K13556)
lysyl hydroxylase/galactosyltransferase/glucosyltransferase [EC:1.14.11.4 2.4.1.50 2.4.1.66] (K13646)
alpha-1,4-galacturonosyltransferase [EC:2.4.1.43] (K13648)
alpha-1,3-mannosyltransferase [EC:2.4.1.252] (K13657)
beta-1,4-mannosyltransferase [EC:2.4.1.251] (K13658)
2-beta-glucuronyltransferase [EC:2.4.1.264] (K13659)
1,2-diacylglycerol-3-alpha-glucose alpha-1,2-glucosyltransferase [EC:2.4.1.208] (K13677)
1,2-diacylglycerol-3-alpha-glucose alpha-1,2-galactosyltransferase [EC:2.4.1.-] (K13678)
granule-bound starch synthase [EC:2.4.1.242] (K13679)
decaprenyl-phosphate phosphoribosyltransferase [EC:2.4.2.45] (K14136)
erythronolide mycarosyltransferase [EC:2.4.1.328] (K14367)
3-alpha-mycarosylerythronolide B desosaminyl transferase [EC:2.4.1.278] (K14368)
dTDP-L-oleandrosyltransferase [EC:2.4.1.-] (K14375)
abscisate beta-glucosyltransferase [EC:2.4.1.263] (K14595)
zeaxanthin glucosyltransferase [EC:2.4.1.276] (K14596)
betanidin 5-O-glucosyltransferase [EC:2.4.1.-] (K15774)
betanidin 6-O-glucosyltransferase [EC:2.4.1.-] (K15775)
cyclo-DOPA 5-O-glucosyltransferase [EC:2.4.1.-] (K15776)
flavonol-3-O-rhamnosyltransferase [EC:2.4.1.-] (K15787)
UDP-2,4-diacetamido-2,4,6-trideoxy-beta-L-altropyranose hydrolase [EC:3.6.1.57] (K15897)
N,N'-diacetylbacillosaminyl-diphospho-undecaprenol alpha-1,3-N-acetylgalactosaminyltransferase [EC:2.4.1.290] (K15914)
glycosyltransferase [EC:2.4.1.-] (K15936)
glycosyltransferase (K15937)
glycosyltransferase (K15938)
glycosyltransferase [EC:2.4.1.-] (K15939)
aklavinone 7-alpha-L-rhodosaminyltransferase [EC:2.4.1.326] (K15946)
aklavinone 7-alpha-L-rhodosaminyltransferase auxiliary protein (K15947)
aclacinomycin-T 2-deoxy-L-fucose transferase [EC:2.4.1.327] (K15948)
glycosyltransferase [EC:2.4.1.-] (K15951)
glycosyltransferase auxiliary protein (K15952)
glycosyltransferase [EC:2.4.1.-] (K15960)
glycosyltransferase [EC:2.4.1.-] (K15961)
D-mycarose 3-C-methyltransferase (K15962)
glycosyltransferase [EC:2.4.1.-] (K15964)
glycosyltransferase [EC:2.4.1.-] (K15965)
tylactone mycaminosyltransferase [EC:2.4.1.316] (K15989)
tylactone mycaminosyltransferase auxiliary protein (K15990)
O-mycaminosyltylonolide 6-deoxyallosyltransferase [EC:2.4.1.317] (K15993)
demethyllactenocin mycarosyltransferase [EC:2.4.1.318] (K15994)
3-alpha-mycarosylerythronolide B desosaminyl transferase auxiliary protein (K15997)
TDP-megosamine glycosyltransferase (K15998)
narbonolide/10-deoxymethynolide desosaminyltransferase [EC:2.4.1.277] (K16004)
narbonolide/10-deoxymethynolide desosaminyltransferase auxiliary protein (K16005)
glycosyltransferase OleGII (K16009)
desosaminyltransferase OleGI (K16010)
N-glycosyltransferase [EC:2.4.1.-] (K16039)
trehalose 6-phosphate synthase/phosphatase [EC:2.4.1.15 3.1.3.12] (K16055)
glycogen synthase [EC:2.4.1.11] (K16150)
glycogen phosphorylase/synthase [EC:2.4.1.1 2.4.1.11] (K16153)
cyanohydrin UDP-glucosyltransferase [EC:2.4.1.-] (K16266)
chloroorienticin B synthase [EC:2.4.1.311] (K16440)
desvancosaminyl-vancomycin vancosaminetransferase [EC:2.4.1.322] (K16443)
N-acetylglucosaminyl-diphospho-decaprenol L-rhamnosyltransferase [EC:2.4.1.289] (K16870)
anthocyanidin 3-O-glucoside 2'''-O-xylosyltransferase [EC:2.4.2.51] (K17193)
EGF domain-specific O-GlcNAc transferase [EC:2.4.1.255] (K18134)
protein O-mannose beta-1,4-N-acetylglucosaminyltransferase [EC:2.4.1.312] (K18207)
GDP/UDP-N,N'-diacetylbacillosamine 2-epimerase (hydrolysing) [EC:3.2.1.184] (K18429)
mannosylglycerate synthase [EC:2.4.1.269] (K18818)
inositol 3-alpha-galactosyltransferase [EC:2.4.1.123] (K18819)
1,2-diacylglycerol 3-alpha-glucosyltransferase [EC:2.4.1.337] (K19002)
1,2-diacylglycerol 3-beta-glucosyltransferase [EC:2.4.1.336] (K19003)
processive 1,2-diacylglycerol beta-glycosyltransferase [EC:2.4.1.315 2.4.1.-] (K19004)
mannuronan synthase [EC:2.4.1.33] (K19290)
mannuronan synthase [EC:2.4.1.33] (K19291)
8-demethyltetracenomycin C L-rhamnosyltransferase [EC:2.4.1.331] (K19566)
TDP-megosamine glycosyltransferase auxiliary protein (K19698)
2'-deamino-2'-hydroxyneamine 1-alpha-D-kanosaminyltransferase [EC:2.4.1.301] (K20573)
glycosyltransferase [EC:2.4.1.-] (K20578)
N-acetylglucosaminyltransferase [EC:2.4.1.-] (K20582)
paromamine D-xylosyltransferase [EC:2.4.2.-] (K20589)
glycogen synthase [EC:2.4.1.242] (K20812)
calicheamicinone 4-hydroxyamino-4,6-dideoxy-alpha-D-glucosyltransferase [EC:2.4.1.-] (K21259)
calicheamicin 4-deoxy-4-thio-alpha-D-digitoxosyltransferase [EC:2.4.1.-] (K21260)
calicheamicin aminopentosyltransferase [EC:2.4.2.-] (K21262)
calicheamicin 3'-O-methyl-rhamnosyltransferase [EC:2.4.1.-] (K21263)
beta-D-glucosyl crocetin beta-1,6-glucosyltransferase [EC:2.4.1.330] (K21354)
crocetin glucosyltransferase [EC:2.4.1.271] (K21371)
chalcone 4'-O-glucosyltransferase [EC:2.4.1.286] (K21372)
7-deoxyloganetic acid glucosyltransferase [EC:2.4.1.323] (K21373)
7-deoxyloganetin glucosyltransferase [EC:2.4.1.324] (K21374)
mogroside IE synthase [EC:2.4.1.350] (K22426)
(R)-mandelonitrile beta-glucosyltransferase [EC:2.4.1.354] (K22706)
poly(ribitol-phosphate) beta-N-acetylglucosaminyltransferase [EC:2.4.1.355] (K22708)
poly(ribitol-phosphate) beta-glucosyltransferase [EC:2.4.1.53] (K22709)
flavonol-3-O-L-rhamnoside-7-O-glucosyltransferase [EC:2.4.1.-] (K22771)
flavonol-3-O-glucoside L-rhamnosyltransferase [EC:2.4.1.159] (K22772)
flavonol-3-O-glucoside/galactoside glucosyltransferase [EC:2.4.1.239 2.4.1.-] (K22794)
phlorizin synthase [EC:2.4.1.357] (K22845)
acylphloroglucinol glucosyltransferase [EC:2.4.1.358] (K22950)
scopoletin glucosyltransferase [EC:2.4.1.128] (K23260)
cyanidin 3-O-rutinoside 5-O-glucosyltransferase [EC:2.4.1.116] (K23261)
gallate 1-beta-glucosyltransferase [EC:2.4.1.136] (K23279)
UDP-glucosyltransferase 85A [EC:2.4.1.-] (K23452)
UDP-N-acetylglucosamine 2-epimerase (hydrolysing) [EC:3.2.1.183] (K24257)
UDP-2,4-diacetamido-2,4,6-trideoxy-beta-L-gulopyranose hydrolase / UDP-2-acetamido-4-(D-alanylamino)-2,4,6-trideoxy-alpha-D-mannopyranose hydrolase [EC:3.6.1.-] (K24283)
protomycinolide IV desosaminyltransferase [EC:2.4.1.-] (K24529)
mycinamicin VII 6-deoxyallosyltransferase [EC:2.4.1.-] (K24531)
amaranthin synthetase [EC:2.4.1.-] (K26038)
1,2-diacylglycerol 3-alpha-glucosyltransferase/glucuronosyltransferase [EC:2.4.1.337 2.4.1.-] (K27597)
1,2-diacylglycerol 3-galactosyl/glucosyltransferase [EC:2.4.1.-] (K29114)
